INA17 (SGD:S000006020)
Organism: Saccharomyces cerevisiae S288C
Type: Gene Ontology causal activity model

Annotated activities:
- INA17 has no recorded molecular function [no data found: GO_REF:0000015]
- INA17 acts in mitochondrial proton-transporting ATP synthase complex assembly [genetic interaction: PMID 24942160]
Other statements:
- INA17 (located in mitochondrial inner membrane) [direct assay: PMID 24942160]
- INA17 (located in mitochondrion) [high throughput direct assay: PMID 24769239]
- INA17 (part of INA complex) [direct assay: PMID 24942160]